Regulon: CcpN regulon
Species: Lactobacillus rhamnosus GG
Database: RegPrecise 3
Biological process: Gluconeogenesis
Regulator family: CcpN
Regulator locus tag: LGG_02352
Regulog: CcpN - Lactobacillaceae
Regulator type: Transcription factor
Regulation mode: repressor
Size: 1 genes in 1 operons
Method: comparative genomics reconstruction; positions are relative to the first gene's start codon

Regulated operons:
- ppdK. Site: CTGCTAAATAATACATTATAT at -66 (score 4.7). Genes: ppdK (LGG_02351): Pyruvate phosphate dikinase (EC 2.7.9.1).
